ITGA4-ITGB1-CD81 complex

Organism: Homo sapiens

Subunits
CD81 antigen (CD81, UniProt P60033). May play an important role in the regulation of lymphoma cell growth. Interacts with a 16-kDa Leu-13 protein to form a complex possibly involved in signal transduction. May act as the viral receptor for HCV.
Integrin alpha-4 (ITGA4, UniProt P13612). Integrins alpha-4/beta-1 (VLA-4) and alpha-4/beta-7 are receptors for fibronectin. They recognize one or more domains within the alternatively spliced CS-1 and CS-5 regions of fibronectin. They are also receptors for VCAM1. Integrin alpha-4/beta-1 recognizes the sequence Q-I-D-S in VCAM1. Integrin alpha-4/beta-7 is also a receptor for MADCAM1. It recognizes the sequence L-D-T in MADCAM1. On activated endothelial cells integrin VLA-4 triggers homotypic aggregation for most VLA-4-positive leukocyte cell lines. It may also participate in cytolytic T-cell interactions with target cells.
Integrin beta-1 (ITGB1, UniProt P05556)